OXCT1 (Homo sapiens): relations recorded in HumanCyc
Pathway Commons derived these pairs by rule from the database's reactions. Any PMIDs belong to those reactions, and may not test the pair.

OXCT1 catalyses a step that follows the step catalysed by ADHFE1 [PMID 6016620]; FAH [PMID 1998338, 2195095, 6016620]; HMGCL [PMID 6016620, 8027038, 8440722, 8751852, 10964512, 11129331 and 1 more]; HMGCLL1 [PMID 6016620, 22865860]; MMUT [PMID 1346616, 2567699, 6016620, 8751852, 8990001, 10964512 and 7 more]; SLC16A1 [PMID 6016620]; SLC16A7 [PMID 6016620]; SLC16A8 [PMID 6016620].
OXCT1 catalyses a step that precedes the step catalysed by ACAA1 [PMID 6766863, 11330072]; ACAA2 [PMID 18371312]; HADHB [PMID 10964512, 11756565, 17143551, 17143552]; HMGCS1 [PMID 6016620, 7913309]; HMGCS2 [PMID 6016620, 7893153, 8751852, 10964512, 11479731, 11756565]; SCP2 [PMID 10706581].
OXCT1 controls consumption of 3-oxo monocarboxylic acid.
OXCT1 controls production of 3-oxo-fatty acyl-CoA.